enabled by notum1a Drer
GO-CAM causal activity model. Organism: Danio rerio.

Activities:
1. GPI anchor phospholipase D activity, enabled by notum1a [PMID 22669824]

Gene products: notum1a